aromatic amino acid permease
KEGG ortholog K16237
Symbol: aroP

[Functional classification]
  KEGG Orthology (KO) > Brite Hierarchies > Protein families: signaling and cellular processes > Transporters
  Transporters > Other transporters > Electrochemical potential-driven transporters

[Cross-references]
  COG: COG1113
  TC: 2.A.3.1.12

[References]
  Jack DL et al. The amino acid/polyamine/organocation (APC) superfamily of transporters specific for amino acids, polyamines and organocations. Microbiology 146 ( Pt 8):1797-814 (2000) PMID:10931886
  Wehrmann A et al. Functional analysis of sequences adjacent to dapE of Corynebacterium glutamicum reveals the presence of aroP, which encodes the aromatic amino acid transporter. J Bacteriol 177:5991-3 (1995) PMID:7592354
